A drug group

Name of this drug group: Halopredone
KEGG drug group DG01376

[Members]
D08036  Halopredone (INN)
D01743  Halopredone acetate (JAN/USAN)
